ALDH1A1, aldehyde dehydrogenase 1 family, member A1 (Homo sapiens)

Lipid-related gene in the LIPID MAPS Proteome Database (LMP002325). Gene ID 216. UniProt P00352.

Synonyms: ALDC; ALDH-E1; ALDH1; ALDH11; HEL-9; HEL-S-53e; HEL12; PUMB1; RALDH1
Map Location: 9q21.13
EC Number: 1.2.1.36
Summary: The protein encoded by this gene belongs to the aldehyde dehydrogenase family. Aldehyde dehydrogenase is the next enzyme after alcohol dehydrogenase in the major pathway of alcohol metabolism. There are two major aldehyde dehydrogenase isozymes in the liver, cytosolic and mitochondrial, which are encoded by distinct genes, and can be distinguished by their electrophoretic mobility, kinetic properties, and subcellular localization. This gene encodes the cytosolic isozyme. Studies in mice show that through its role in retinol metabolism, this gene may also be involved in the regulation of the metabolic responses to high-fat diet. [provided by RefSeq, Mar 2011]
Catalytic Activity: Retinal + NAD(+) + H(2)O = retinoate + NADH.
Function: Binds free retinal and cellular retinol-binding protein- bound retinal. Can convert/oxidize retinaldehyde to retinoic acid (By similarity).
Pathway: Cofactor metabolism; retinol metabolism.
Similarity: Belongs to the aldehyde dehydrogenase family.
Subcellular Location: Cytoplasm.
Subunit: Homotetramer.
KEGG pathways: Retinol metabolism
Reactome pathways: Ethanol oxidation
GO function: aldehyde dehydrogenase (NAD) activity (EXP); androgen binding (TAS); Ras GTPase activator activity (TAS); retinal dehydrogenase activity (IEA)
GO process: cellular aldehyde metabolic process (TAS); ethanol oxidation (TAS); positive regulation of Ras GTPase activity (TAS); retinol metabolic process (IEA); small molecule metabolic process (TAS); xenobiotic metabolic process (TAS)
GO component: cytoplasm (TAS); cytosol (TAS); extracellular vesicular exosome (IDA)
Domains: Aldehyde dehydrogenase N-terminal domain; Aldehyde dehydrogenase domain; Aldehyde dehydrogenase, C-terminal; Aldehyde dehydrogenase, cysteine active site; Aldehyde dehydrogenase, glutamic acid active site; Aldehyde/histidinol dehydrogenase